Equation: 2 oxidized [2Fe-2S]-[ferredoxin] + 2-oxoglutarate + CoA = succinyl-CoA + 2 reduced [2Fe-2S]-[ferredoxin] + CO2 + H(+)
Left side:
- 2 x oxidized [2Fe-2S]-[ferredoxin]: GENERIC:10000; reactive part [2Fe-2S](2+) (CHEBI:33737)
- 2-oxoglutarate [2-oxoglutarate(2−)]: CHEBI:16810; formula C5H4O5, charge -2; SMILES O=C([O-])CCC(=O)C(=O)[O-]
- CoA [coenzyme A(4−)]: CHEBI:57287; formula C21H32N7O16P3S, charge -4; SMILES CC(C)(COP(=O)([O-])OP(=O)([O-])OC[C@H]1O[C@@H](n2cnc3c(N)ncnc32)[C@H](O)[C@@H]1OP(=O)([O-])[O-])[C@@H](O)C(=O)NCCC(=O)NCCS
Right side:
- succinyl-CoA [succinyl-CoA(5−)]: CHEBI:57292; formula C25H35N7O19P3S, charge -5; SMILES CC(C)(COP(=O)([O-])OP(=O)([O-])OC[C@H]1O[C@@H](n2cnc3c(N)ncnc32)[C@H](O)[C@@H]1OP(=O)([O-])[O-])[C@@H](O)C(=O)NCCC(=O)NCCSC(=O)CCC(=O)[O-]
- CO2 [carbon dioxide]: CHEBI:16526; formula CO2, charge 0; SMILES O=C=O
- H(+) [hydron]: CHEBI:15378; formula H, charge 1; SMILES [H+]
- 2 x reduced [2Fe-2S]-[ferredoxin]: GENERIC:10001; reactive part [2Fe-2S](1+) (CHEBI:33738)
Reaction SMILES (left to right): S1[Fe+]S[Fe+]1.S1[Fe+]S[Fe+]1.O=C([O-])CCC(=O)C(=O)[O-].CC(C)(COP(=O)([O-])OP(=O)([O-])OC[C@H]1O[C@@H](N2C=NC3=C2N=CN=C3N)[C@H](O)[C@@H]1OP(=O)([O-])[O-])[C@@H](O)C(=O)NCCC(=O)NCCS>>CC(C)(COP(=O)([O-])OP(=O)([O-])OC[C@H]1O[C@@H](N2C=NC3=C2N=CN=C3N)[C@H](O)[C@@H]1OP(=O)([O-])[O-])[C@@H](O)C(=O)NCCC(=O)NCCSC(=O)CCC(=O)[O-].S1[Fe]S[Fe+]1.S1[Fe]S[Fe+]1.O=C=O.[H+]
Status: approved, chemically balanced.

Enzymes curated in Swiss-Prot (14 proteins, 5 organisms):
- Mycobacterium tuberculosis (strain ATCC 25618 / H37Rv): korB (O53181; experimental; PMID:19936047); korA (O53182; experimental; PMID:19936047)
- Archaeoglobus fulgidus (strain ATCC 49558 / DSM 4304 / JCM 9628 / NBRC 100126 / VC-16): korC (O29779); korA (O29781); korB (O29782)
- Methanocaldococcus jannaschii (strain ATCC 43067 / DSM 2661 / JAL-1 / JCM 10045 / NBRC 100440) (Methanococcus jannaschii): korA (Q57724); korC (Q57956); korB (Q57957)
- Methanothermobacter marburgensis (strain ATCC BAA-927 / DSM 2133 / JCM 14651 / NBRC 100331 / OCM 82 / Marburg) (Methanobacterium thermoautotrophicum): korA (P80904); korB (P80905); korC (P80906)
- Methanothermobacter thermautotrophicus (strain ATCC 29096 / DSM 1053 / JCM 10044 / NBRC 100330 / Delta H) (Methanobacterium thermoautotrophicum): korA (O27112); korB (O27113); korC (O27114)

Literature: PMID:8830683, PMID:4286833, PMID:11265457, PMID:4628267

Enzyme classification: EC 1.2.7.3, 2-oxoglutarate synthase
Gene Ontology function: GO:0047553 2-oxoglutarate synthase activity
Cross-references: MetaCyc 2-OXOGLUTARATE-SYNTHASE-RXN; KEGG R01197
Rhea entry RHEA:17297.
